Pathway figure: Target protein involved in NGF-NTRK1 signal transduction controls key protein targets
Paper: The Autocrine Impact of Nerve Growth Factor on Sheep Uterine Epithelial Cells. Gabriella Guelfi, et al. Cells. 2025 Feb;14(3). PMC11817128, F6
Candidate Homo sapiens genes, from OCR of the figure and alias matching: NGF, NTRK1, GRB2, MT-CO2, STAR

Caption: The target protein involved in NGF-NTRK1 signal transduction controls key protein targets. The first three proteins, GRB2 (growth factor receptor-bound protein 2), SOS (son of sevenless), and RAS (GTPase HRas), participate in the MAPK signaling pathway (KEGG map04010), and their activity is regulated via the NGF-NTRK1 signaling pathway (Neurotrophin KEGG map04722). Additionally, RafB (proto-oncogene serine/threonine protein kinase), MEK5 (mitogen-activated protein kinase kinase 1), and ERK1/2 (extracellular-signal-regulated kinase 5) proteins regulate and are regulated under the NGF-NTRK1 neurotrophin signaling pathway (KEGG map 04722). ERK initiates a phosphorylation cascade (estrogen KEGG map 04915) that results in the activation of the SF-1 transcription factors (Steroidogenic factor 1), CREB (cyclic AMP-binding protein), and ER (estrogen receptor alpha), which control cell differentiation, proliferation, survival, and gonadotropin mRNA expression and secretion. SF-1, CREB, and ER lead to phosphorylation events that affect the expression of the STAR gene. ERK also activates cPLA2 (cytosolic phospholipase A2), which induces arachidonic acid release from membranous phospholipids. COX2 catalyzes the conversion of arachidonic acid to prostaglandin-G2 and subsequently to prostaglandin-H2, which will be converted to five different prostanoids, including PGE2 and PGF2α. TLR4, through the activation of NFκB and HIF1α (dotted line joining ERK), regulates ERK activity, thereby influencing inflammatory and steroidogenic responses mediated by the NGF-NTRK1 pathway. Additionally, p75NTR, a low-affinity receptor for NGF, may act in synergy with NTRK1 to amplify these signaling pathways, contributing to inflammatory and steroidogenic responses. The genes assessed by qPCR (upregulated in SELECs with NGF addition to culture) are shown in the orange box, while the prostaglandins measured by ELISA (upregulated in SELEC medium with NGF addition) are shown in the blue box
